Measured equilibrium constants and enthalpies of enzyme-catalysed reactions
UDPglucose(aq) + D-fructose 6-phosphate(aq) = UDP(aq) + sucrose 6-phosphate(aq)
  Lunn J.E.; Ap Rees T.; Biochem. J.; 267 739 (1990). Method: enzymatic assay and spectrophotometry. Buffer: Pipes (0.050 mol dm-3) + NaOH.
  - K' 62, T 298.15 K, pH 7.5, pMg 2, rating B
  - K' 5.3, T 298.15 K, pH 7, pMg 2.6, rating B
  - K' 26, T 298.15 K, pH 7, pMg 2, rating B
  - K' 10, T 298.15 K, pH 7.5, pMg 2.6, rating B
UDPglucose(aq) + D-fructose 6-phosphate(aq) = UDP(aq) + sucrose 6-phosphate(aq)
  Mendicino J.; J. Biol. Chem.; 235 3347 (1960). Method: chromatography, radioactivity, and chemical analysis. Buffer: Tris and acetate.
  - K' 3250, T 311.15 K, pH 7.5, rating C
  - K' 53, T 311.15 K, pH 5.5, rating C
UDPglucose(aq) + D-fructose 6-phosphate(aq) = UDP(aq) + sucrose 6-phosphate(aq)
  Barber G.A.; Plant Physiol.; 79 1127 (1985). Method: electrophoresis and radioactivity. Buffer: (Tris + HCl) and mercaptoethanol.
  - K' 5, T 310.15 K, pH 7.5, rating C

Thermodynamics of the reactions of sucrose-phosphate synthase (EC 2.4.1.14), NIST TECRDB.